A mathematical model

Component A
  values: A = 1, v = 125000 first order rate constant, k = 5e+07, f = 0.0001, sigma1 = 3e-06 first order rate constant, b1 = 0.25 first order rate constant, muA = 0.25 first order rate constant
  d(A)/dtime = f * v * G / (k + G) - ((sigma1 * R + b1) * A + muA * A)
Component R
  values: R = 0, pi1 = 0.016 first order rate constant, beta = 200 first order rate constant, muR = 0.25 first order rate constant
  d(R)/dtime = (pi1 * E + beta) * A - muR * R
Component E
  values: E = 0, lambdaE = 1000 first order rate constant, muE = 0.25 first order rate constant
  d(E)/dtime = lambdaE * A - muE * E
Component G
  values: G = 1e+08, gamma = 2000 first order rate constant, muG = 5 first order rate constant
  d(G)/dtime = gamma * E - (v * G / (k + G) + muG * G)

This is Self-tolerance and Autoimmunity in a Regulatory T Cell Model (CellML model, repository ModelEngineering/ExplorerSB).

Publication: PMID 20195912

This CellML model represents system 2 (equations 2a-2d) in the original publication. The model runs in both COR and OpenCell to replicate the published results (figure 2) with R0=0.8. The units have been checked and they are consistent.
ABSTRACT: The class of immunosuppressive lymphocytes known as regulatory T cells (Tregs) has been identified as a key component in preventing autoimmune diseases. Although Tregs have been incorporated previously in mathematical models of autoimmunity, we take a novel approach which emphasizes the importance of professional antigen presenting cells (pAPCs). We examine three possible mechanisms of Treg action (each in isolation) through ordinary differential equation (ODE) models. The immune response against a particular autoantigen is suppressed both by Tregs specific for that antigen and by Tregs of arbitrary specificities, through their action on either maturing or already mature pAPCs or on autoreactive effector T cells. In this deterministic approach, we find that qualitative long-term behaviour is predicted by the basic reproductive ratio R(0) for each system. When R(0) is less tHAN 1, only the trivial equilibrium exists and is stable; when R(0) is greater than 1, this equilibrium loses its stability and a stable non-trivial equilibrium appears. We interpret the absence of self-damaging populations at the trivial equilibrium to imply a state of self-tolerance, and their presence at the non-trivial equilibrium to imply a state of chronic autoimmunity. Irrespective of mechanism, our model predicts that Tregs specific for the autoantigen in question play no role in the system's qualitative long-term behaviour, but have quantitative effects that could potentially reduce an autoimmune response to sub-clinical levels. Our results also suggest an important role for Tregs of arbitrary specificities in modulating the qualitative outcome. A stochastic treatment of the same model demonstrates that the probability of developing a chronic autoimmune response increases with the initial exposure to self antigen or autoreactive effector T cells. The three different mechanisms we consider, while leading to a number of similar predictions, also exhibit key differences in both transient dynamics (ODE approach) and the probability of chronic autoimmunity (stochastic approach).
The original paper reference is cited below:
Self-tolerance and Autoimmunity in a Regulatory T Cell Model, Alexander HK and Wahl LM, 2010, Bulletin of Mathematical Biology. PubMed ID: 20195912